Organism: Homo sapiens

Regulation collected from pathway and interaction resources:
- Binding partners, no direction known: KRTAP5-6 [HuRI, IntAct; PMID 32296183]; LCE1A [HuRI, IntAct; PMID 32296183]

Intercellular roles and location: intracellular

Target: KRTAP9-8
Identifier: Q9BYQ0
Protein name: Keratin-associated protein 9-8